Type: protein
Organism: Homo sapiens

Curated causal relations that act on it:
1. CDK11B (Cyclin-dependent kinase 11B) up-regulates the activity of [this protein] by phosphorylation at Ser243 (ASAVSELsPRERSPA).
  Evidence (PMID 34526909; Homo sapiens): In addition, genetic knockout of CLK1 or chemical inhibition in mice ameliorated diet-induced obesity and insulin resistance at 22°C. Through proteomics, we uncovered [this protein] ([this protein]) as an interacting partner of CLK1, further confirmed by co-immunoprecipitation assays. We further demonstrated that CLK1 phosphorylates [this protein] at Ser243, which is required for its regulatory interaction with phosphorylated peroxisome proliferator-activated receptor gamma (PPARγ), resulting in impaired adipose tissue browning and insulin sensitivity.

Regulated entity: THRAP3
Identifier: Q9Y2W1
Protein name: Thyroid hormone receptor-associated protein 3